EC 1.3.1.44: trans-2-enoyl-CoA reductase (NAD+) (BRENDA) (part 2 of 2)

Protein in Mycolicibacterium smegmatis: studied in [Shimakata 1981, Shimakata 1980]
Natural substrates and products in Mycolicibacterium smegmatis: acyl-CoA + NAD+ -> trans-2,3-didehydroacyl-CoA + NADH (fatty acid elongation) [Shimakata 1981, Shimakata 1980]
Substrates and products in Mycolicibacterium smegmatis: 2-decenoyl-CoA + NADH + H+ <=> decanoyl-CoA + NAD+ [Shimakata 1981]; 2-hexadecenoyl-CoA + NADH + H+ <=> hexadecanoyl-CoA + NAD+ [Shimakata 1981]; dodec-2-enoyl-CoA + NADH + H+ <=> dodecanoyl-CoA + NAD+ [Shimakata 1981]; inert to substrates with chain length below C8 [Shimakata 1981, Shimakata 1980]; trans-2-decenoyl-CoA + NADH -> decanoyl-CoA + NAD+ [Shimakata 1981, Shimakata 1980]; trans-2-dodecenoyl-CoA + NADH -> dodecanoyl-CoA + NAD+ (product: i.e. laurate) [Shimakata 1981]; trans-2-hexadecenoyl-CoA + NADH -> hexadecanoyl-CoA + NAD+ [Shimakata 1981, Shimakata 1980]; trans-2-octenoyl-CoA + NADH -> octanoyl-CoA + NAD+ [Shimakata 1981]; trans-2-dodecenoyl-CoA + NADH -> dodecanoyl-CoA + NAD+ [Shimakata 1980]
Cofactors in Mycolicibacterium smegmatis: NADH (sole electron donor) [Shimakata 1981, Shimakata 1980]
Inhibitors (-) in Mycolicibacterium smegmatis: diacetyl [Shimakata 1981]; substrates with chain-length higher than C16, concentration above 0.05 mM [Shimakata 1981]; NAD+ (competitive to NADH) [Shimakata 1981]; Phenylglyoxal [Shimakata 1981]; substrates with chain-length higher than C16, concentrations above 0.02 mM [Shimakata 1980]
Ki in Mycolicibacterium smegmatis: 0.047 mM for NAD+ [Shimakata 1981]
KM in Mycolicibacterium smegmatis: 0.021 mM for NADH [Shimakata 1981, Shimakata 1980]; 0.0295 mM for hexadecenoyl-CoA [Shimakata 1981]; 0.0558 mM for dodec-2-enoyl-CoA [Shimakata 1981]; 0.0893 mM for 2-decenoyl-CoA [Shimakata 1981]; 0.2327 mM for (2E)-oct-2-enoyl-CoA [Shimakata 1981]
Specific activity in Mycolicibacterium smegmatis: 17.54 µmol/min/mg [Shimakata 1981]; 0.351 µmol/min/mg [Shimakata 1980]
Subunits in Mycolicibacterium smegmatis: oligomer (? * 26000, SDS-PAGE) [Shimakata 1981]
Molecular weight in Mycolicibacterium smegmatis: 26000 Da (? * 26000, SDS-PAGE) [Shimakata 1981]; 72000 Da (gel filtration) [Shimakata 1980]
pH optimum in Mycolicibacterium smegmatis: 5-5.5 [Shimakata 1981, Shimakata 1980]
Storage in Mycolicibacterium smegmatis: -20°C, several months [Shimakata 1981]
Purification in Mycolicibacterium smegmatis: partial [Shimakata 1980]
Names used in Mycolicibacterium smegmatis: 2-enoyl-reductase [Shimakata 1981]

Protein in Rattus norvegicus: rat hepatic microsomal trans-2-enoyl-CoA reductases with cofactor requirement (NADH or NADPH) depending on chain length of substrates are characterized. Since no cis-2-enoyl-CoA compounds are tested as substrates a classification according to EC 1.3.1.8, EC 1.3.1.38 or EC 1.3.1.44 is impossible [Nagi 1983]; studied in [Prasad 1983]
Substrates and products in Rattus norvegicus: rat hepatic microsomal long-chain and short-chain trans-2-enoyl-CoA reductases with cofactor requirement (NADH or NADPH) depending on substrate chain length are characterized. Since no cis-2-enoyl-CoA compounds are tested as substrates a classification according to EC 1.3.1.8, EC 1.3.1.38 or EC 1.3.1.44 is impossible [Nagi 1983]; trans-2-hexadecenoyl-CoA + NADH -> hexadecanoyl-CoA + NAD+ [Nagi 1983, Prasad 1983]; long-chain substrates preferred [Prasad 1983]; trans-2-octenoyl-CoA + NADH -> octanoyl-CoA + NAD+ [Prasad 1983]
Cofactors in Rattus norvegicus: NADPH (rat hepatic microsomal trans-2-enoyl-CoA reductases with cofactor requirement (NADH or NADPH) depending on chain length of substrates are characterized. Since no cis-2-enoyl-CoA substances are tested as substrates a classification according to EC 1.3.1.8, EC 1.3.1.38 or EC 1.3.1.44 is impossible) [Nagi 1983]; NADH (preferred cofactor with substrates of higher chain length) [Prasad 1983]; NADPH [Prasad 1983]
Specific activity in Rattus norvegicus: 0.005 µmol/min/mg (substrate trans-2-octenoyl-CoA with NADH) [Prasad 1983]; 0.02 µmol/min/mg (substrate trans-2-hexadecenoyl-CoA with NADH) [Prasad 1983]; 0.027 µmol/min/mg (substrate trans-2-hexadecenoyl-CoA with NADPH) [Prasad 1983]
Localisation in Rattus norvegicus: microsome [Prasad 1983]
Temperature optimum in Rattus norvegicus: 37 °C (assay at) [Prasad 1983]

Protein in Mycobacterium tuberculosis: enzyme is a component of fatty acid synthase type II [Poletto 2004]
Cofactors in Mycobacterium tuberculosis: NADH (dependent on) [Poletto 2004]
Inhibitors (-) in Mycobacterium tuberculosis: isoniazid (drug to treat tuberculosis) [Poletto 2004]
Variants in Mycobacterium tuberculosis: K165A (site-directed mutagenesis, mutation of putative catalytic residue) [Poletto 2004]; K165Q (site-directed mutagenesis, mutation of putative catalytic residue) [Poletto 2004]; construction of stable mutants for optimization of expression of enzyme in Escherichia coli, absolutely dependent on IPTG, phenotype alterations, overview [Poletto 2004]; Y158F (site-directed mutagenesis, mutation of putative catalytic residue, mutant can only be stably expressed in Escherichia coli strain BL21(DE3) if altered to a soluble enzyme form dependent on IPTG induction) [Poletto 2004]
Cloning in Mycobacterium tuberculosis: gene inhA, overexpression of stable mutant enzymes in Escherichia coli strain BL21(DE3) [Poletto 2004]
Application in Mycobacterium tuberculosis: medicine (enzyme is a target for drugs in treatment of tuberculosis) [Poletto 2004]
Names used in Mycobacterium tuberculosis: ENR [Poletto 2004]; enzyme belongs to the short-chain dehydrogenase/reductase family, enzyme is a component of fatty acid synthase type II [Poletto 2004]; trans-2-enoyl-ACP(CoA) reductase [Poletto 2004]

Protein in Pseudomonas fluorescens: studied in [Mattheus 2010]
Cofactors in Pseudomonas fluorescens: NAD+ [Mattheus 2010]; NADH [Mattheus 2010]; NADP+ [Mattheus 2010]; NADPH [Mattheus 2010]
Function in Pseudomonas fluorescens: BatG is an isoform of FabI, conferring full resistance to target bacteria against kalimantacin/batumin and/or triclosan [Mattheus 2010]; physiological function (BatG encodes a functional FabI isozyme which confers full resistance to kalimantacin/batumin and complements FabI. BatG is, similarity to trans-2-enoyl-ACP reductases, involved in the formation of a saturated acyl-ACP by an NAD(P)H-dependent reduction of the trans-2-enoyl-ACP double bond, which is essential for the final step of the elongation cycle of fatty acid biosynthesis. BatG knockout does not influence the kalimantacin/batumin, kal/bat, biosynthesis structurally. Kalimantacin/batumin biosynthesis is BatG-independent, despite BatG localization in the operon among kal/bat tailoring enzymes, overview) [Mattheus 2010]
Variants in Pseudomonas fluorescens: generation of a specific in vivo gene inactivation by in-frame deletion of BatG [Mattheus 2010]
Cloning in Pseudomonas fluorescens: wild-type and deletion mutant BatG expression in Pseudomonas fluorescens strain BCCM_ID9359, Escherichia coli, and Staphylococcus aureus, confers resistance against kalimantacin/batumin [Mattheus 2010]
Names used in Pseudomonas fluorescens: BatG [Mattheus 2010]; BatG as a trans-2-enoyl-ACP reductase isozyme, an isozyme of FabI, it contains the conserved NADH-binding motif GxxxGxG and catalytic triad YYK [Mattheus 2010]; trans-2-enoyl-ACP reductase [Mattheus 2010]

Protein in Pseudomonas aeruginosa: studied in [Lee 2011]
Cofactors in Pseudomonas aeruginosa: NADH [Lee 2011]
Inhibitors (-) in Pseudomonas aeruginosa: triclosan [Lee 2011]
Molecular weight in Pseudomonas aeruginosa: 28000 Da (SDS-PAGE) [Lee 2011]
Crystal structure in Pseudomonas aeruginosa: purified and crystallized as an apoenzyme and in a complex form with NADH and triclosan. The crystals of native and complexed FabI diffract to resolutions of 2.6 and 1.8 A, respectively. The crystals both belong to space group P2-1, with unit-cell parameters a = 117.32, b = 155.844, c = 129.448 A , beta = 111.061° for the native enzyme and a = 64.784, b = 107.573, c = 73.517 A, beta = 116.162° for the complex [Lee 2011]
Cloning in Pseudomonas aeruginosa: expressed in Escherichia coli [Lee 2011]
Purification in Pseudomonas aeruginosa: purified by gel-filtration chromatography on a HiLoad 16/60 superdex 200 column [Lee 2011]
Names used in Pseudomonas aeruginosa: enoyl-acyl carrier protein reductase [Lee 2011]; FabI [Lee 2011]

Protein in Treponema denticola ATCC 35405: studied in [Hu 2013]; fabV (Q73Q47) [Bond-Watts 2012]
Substrates and products in Treponema denticola ATCC 35405: crotonyl-CoA + NADH -> butanoyl-CoA + NAD+ (high activity toward crotonyl-CoA) [Hu 2013]; hexenoyl-CoA + NADH -> ? + NAD+ (weak activity toward crotonyl-CoA) [Hu 2013]; (E)-2-hexanoyl-CoA + NADPH -> hexanoyl-CoA + NADP+ [Bond-Watts 2012]; crotonyl-CoA + NADH + H+ -> butyryl-CoA + NAD+ [Bond-Watts 2012]; crotonyl-CoA + NADPH -> butanoyl-CoA + NADP+ [Bond-Watts 2012]; crotonyl-CoA + NADPH + H+ -> butyryl-CoA + NADP+ (NADPH is a poor cosubstrate) [Bond-Watts 2012]; trans-2-dodecenoyl-CoA + NADH + H+ -> dodecanoyl-CoA + NAD+ [Bond-Watts 2012]

Protein in Butyrivibrio fibrisolvens: strain D1 [Miller 1979]
Substrates and products in Butyrivibrio fibrisolvens: crotonyl-CoA + NADH + H+ -> butyryl-CoA + NAD+ (crotonyl-CoA is reduced to butyryl-CoA by NADH, but not by NADPH, only in the presence of flavin nucleotides (FMN or FAD)) [Miller 1979]
Cofactors in Butyrivibrio fibrisolvens: FAD [Miller 1979]; FMN [Miller 1979]; NADH [Miller 1979]
Specific activity in Butyrivibrio fibrisolvens: 0.79 µmol/min/mg (in 100 mM PIPES (pH 7.0), at 22°C) [Miller 1979]
Names used in Butyrivibrio fibrisolvens: crotonyl-CoA reductase, NAD-linked [Miller 1979]

Protein in Pseudomonas fluorescens BCCM_ID9359: studied in [Mattheus 2010]

References:
[Miller 1979] Miller, T.L.; Jenesel, S.E. Enzymology of butyrate formation by Butyrivibrio fibrisolvens (1979), J. Bacteriol., 138, 99-104.
[Nagi 1983] Nagi, M.N.; Prasad, M.R.; Cook, L.; Cinti, D. Biochemical properties of short- and long-chain rat liver microsomal trans-2-enoyl coenzyme A reductase (1983), Arch. Biochem. Biophys., 226, 50-64.
[Prasad 1983] Prasad, M.R.; Nagi, M.N.; Cook, L.; Cinti, D.L. Kinetic evidence for two separate trans-2-enoyl CoA reductases in rat hepatic microsomes: NADPH-specific short chain- and NAD(P)H-dependent long chain-reductase (1983), Biochem. Biophys. Res. Commun., 113, 659-665.
[Shimakata 1981] Shimakata, T.; Kusaka, T. Purification and characterization of 2-enoyl-CoA reductase of Mycobacterium smegmatis (1981), J. Biochem., 89, 1075-1080.
[Shimakata 1980] Shimakata, T.; Fujita, Y.; Kusaka, T. Involvement of one of two enoyl-CoA hydratases and enoyl-CoA reductase in the acetyl-CoA-dependent elongation of medium chain fatty acids by Mycobacterium smegmatis (1980), J. Biochem., 88, 1051-1058.
[Poletto 2004] Poletto, S.S.; da Fonseca, I.O.; de Carvalho, L.P.; Basso, L.A.; Santos, D.S. Selection of an Escherichia coli host that expresses mutant forms of Mycobacterium tuberculosis 2-trans enoyl-ACP(CoA) reductase and 3-ketoacyl-ACP(CoA) reductase enzymes (2004), Protein Expr. Purif., 34, 118-125.
[Mattheus 2010] Mattheus, W.; Masschelein, J.; Gao, L.J.; Herdewijn, P.; Landuyt, B.; Volckaert, G.; Lavigne, R. The kalimantacin/batumin biosynthesis operon encodes a self-resistance isoform of the FabI bacterial target (2010), Chem. Biol., 17, 1067-1071.
[Lee 2011] Lee, J.H.; Park, A.K.; Chi, Y.M.; Moon, J.H.; Lee, K.S. Crystallization and preliminary X-ray crystallographic studies of enoyl-acyl carrier protein reductase (FabI) from Pseudomonas aeruginosa (2011), Acta Crystallogr. Sect. F, 67, 214-216.
[Hu 2013] Hu, K.; Zhao, M.; Zhang, T.; Zha, M.; Zhong, C.; Jiang, Y.; Ding, J. Structures of trans-2-enoyl-CoA reductases from Clostridium acetobutylicum and Treponema denticola: insights into the substrate specificity and the catalytic mechanism (2013), Biochem. J., 449, 79-89.
[Bond-Watts 2012] Bond-Watts, B.B.; Weeks, A.M.; Chang, M.C. Biochemical and structural characterization of the trans-enoyl-CoA reductase from Treponema denticola (2012), Biochemistry, 51, 6827-6837.